MNXR174689: monosaccharide-transporting ATPase

Reaction: kanosamine (MNXM1370350) [side 1] + H(+) (MNXM1) [side 1] + ADP (MNXM40333) [side 1] + phosphate (MNXM9) [side 1] = kanosamine (MNXM1370350) [side 2] + ATP (MNXM3) [side 1] + H2O (WATER) [side 1]
Mass and charge balanced. Transport between compartments.
Compounds:
- kanosamine (MNXM1370350; chebi:72732), C6H14NO5, charge 1, SMILES [NH3+][C@H]1[C@H](O)[C@@H](CO)OC(O)[C@@H]1O
- H(+) (MNXM1; mnx:PROTON), H, charge 1, SMILES [H+]
- ADP (MNXM40333; chebi:456216), C10H12N5O10P2, charge -3, SMILES NC1=NC=NC2=C1N=CN2[C@@H]1O[C@H](COP(=O)([O-])OP(=O)([O-])[O-])[C@@H](O)[C@H]1O
- phosphate (MNXM9; chebi:43474), HO4P, charge -2, SMILES [H]OP(=O)([O-])[O-]
- ATP (MNXM3; chebi:30616), C10H12N5O13P3, charge -4, SMILES NC1=NC=NC2=C1N=CN2[C@@H]1O[C@H](COP(=O)([O-])OP(=O)([O-])OP(=O)([O-])[O-])[C@@H](O)[C@H]1O
- H2O (WATER; mnx:WATER), H2O, charge 0, SMILES [H]O[H]
EC numbers: 3.6.3.17 (Transferred entry: 7.5.2.8)

The same reaction in each source database:
- ModelSEED rxn18367 (monosaccharide-transporting ATPase; 3.6.3.17-RXN.ce.metaexp.CPD-10224_CPD-10224; ATP phosphohydrolase (monosaccharide-importing)): H2O [inside] + ATP [inside] + Kanosamine [outside] = ADP [inside] + Phosphate [inside] + H+ [inside] + Kanosamine [inside]
